Cd-elevated genes associated with mitochondrial oxidative phosphorylation pathway that occurs in electron transport system
Low-Dose Cadmium Causes Metabolic and Genetic Dysregulation Associated With Fatty Liver Disease in Mice. Young-Mi Go, et al. Toxicol Sci. 2015 Oct;147(2):524-534. PMC4598795, F6

Cd-elevated genes associated with mitochondrial oxidative phosphorylation pathway that occurs in electron transport system. Lists of liver genes increased by Cd (1.2-fold or greater than control, P < .05) and composed of complex I (NDUFB3, NDUFB5, NDUFA1, NDUFS1), II (SDHC-c, SDHAF2), IV (COX VIIa-2, COX Vic), and V (ATP5D) are indicated. The detailed information of these genes is provided in .

Candidate Homo sapiens genes, from OCR of the figure and alias matching: NDUFB3, NDUFA1, NDUFB5, NDUFS1, SDHAF2
